An enzyme

Name of this enzyme: Transferred to 1.4.9.1
EC 1.4.99.3
Class: Oxidoreductases > Acting on the CH-NH2 group of donors > With unknown physiological acceptors

Comment
* Transferred entry: amine dehydrogenase. Now EC 1.4.9.1, methylamine dehydrogenase (amicyanin)

History
* EC 1.4.99.3 created 1978, modified 1986, deleted 2011
